arsenic trichloride
Mus musculus, Comparative Toxicogenomics Database, MeSH C050510

Arsenic trichloride results in increased expression of mRNA:
- Ddit3, Gadd45b, Gadd45g, Myc (PMID 16283526)
- Hmox1, Mt1, Nqo1 (PMID 19276070)

Arsenic trichloride results in increased expression of protein:
- Gadd45a, Myc (PMID 16283526)

Arsenic trichloride results in increased phosphorylation of protein:
- Rb1, Trp53 (PMID 16283526)

Interactions in context:
- MAPK8 gene mutant form inhibits the reaction [arsenic trichloride results in increased activity of AKT1 protein] (PMID 22696236)
- MAPK9 gene mutant form inhibits the reaction [arsenic trichloride results in increased phosphorylation of AKT1 protein] (PMID 22696236)
- [arsenic trichloride co-treated with antimony trichloride] results in increased expression of CASP12 mRNA (PMID 34091186)
- arsenic trichloride promotes the reaction [antimony trichloride results in increased cleavage of CASP3 protein] (PMID 34091186)
- arsenic trichloride promotes the reaction [antimony trichloride results in increased expression of CASP3 mRNA] (PMID 34091186)
- antimony trichloride promotes the reaction [arsenic trichloride results in increased expression of DDIT3 protein] (PMID 34091186)
- arsenic trichloride promotes the reaction [antimony trichloride results in increased expression of DDIT3 mRNA] (PMID 34091186)
- arsenic trichloride promotes the reaction [antimony trichloride results in increased expression of DDIT3 protein] (PMID 34091186)
- IKBKB affects the reaction [arsenic trichloride results in increased expression of DDIT3 mRNA] (PMID 16283526)
- IKBKB affects the reaction [arsenic trichloride results in increased expression of GADD45A protein] (PMID 16283526)
- IKBKB affects the reaction [arsenic trichloride results in increased expression of GADD45B mRNA] (PMID 16283526)
- IKBKB affects the reaction [arsenic trichloride results in increased expression of GADD45G mRNA] (PMID 16283526)
- [arsenic trichloride co-treated with antimony trichloride] results in increased expression of HSPA5 protein (PMID 34091186)
- [arsenic trichloride co-treated with antimony trichloride] results in increased expression of MAPK8 mRNA (PMID 34091186)
- arsenic trichloride promotes the reaction [antimony trichloride results in increased expression of MAPK8 protein] (PMID 34091186)
- MAPK8 gene mutant form inhibits the reaction [arsenic trichloride results in increased phosphorylation of STAT3 protein] (PMID 22696236)
- MAPK9 gene mutant form inhibits the reaction [arsenic trichloride results in increased phosphorylation of STAT3 protein] (PMID 22696236)
- arsenic trichloride promotes the reaction [MTF1 protein binds to MT1 protein] (PMID 19276070)
- Cycloheximide promotes the reaction [arsenic trichloride results in increased expression of MT1 mRNA] (PMID 19276070)
- MTF1 protein affects the reaction [arsenic trichloride results in increased expression of MT1 mRNA] (PMID 19276070)
- MTF1 protein affects the reaction [Cycloheximide promotes the reaction [arsenic trichloride results in increased expression of MT1 mRNA]] (PMID 19276070)
- MTF1 protein affects the susceptibility to arsenic trichloride (PMID 19276070)
- MTF1 protein results in decreased susceptibility to arsenic trichloride (PMID 19276070)
- NFE2L2 protein affects the reaction [arsenic trichloride results in increased expression of NQO1 mRNA] (PMID 19276070)
- arsenic trichloride promotes the reaction [antimony trichloride results in increased expression of TRP53 mRNA] (PMID 34091186)
- arsenic trichloride promotes the reaction [antimony trichloride results in increased expression of TRP53 protein] (PMID 34091186)
- [arsenic trichloride co-treated with antimony trichloride] results in increased expression of XBP1 mRNA (PMID 34091186)
- arsenic trichloride inhibits the reaction [antimony trichloride results in increased expression of XBP1 protein] (PMID 34091186)

Effects on cell and tissue processes:
- arsenic trichloride inhibits the reaction [anthrax toxin results in increased pyroptosis], in Bone Marrow, Cells, Cultured (PMID 24337744)
- arsenic trichloride inhibits the reaction [anthrax toxin results in increased pyroptosis], in Macrophages, Cell Line (PMID 24337744)
